Coenzyme A biosynthesis in Synechococcus sp. (strain CC9902)

Class: Cofactor biosynthesis

Sub-pathway: CoA from (R)-pantothenate
Step 4 of 5: Phosphopantetheine adenylyltransferase, gene coaD (Syncc9902_1113), UniProt Q3AXV0, EC 2.7.7.3
  (R)-4'-phosphopantetheine + ATP + H(+) = 3'-dephospho-CoA + diphosphate [RHEA:19801]
  Cofactors: Mg(2+)
  Location: Cytoplasm
  Function: Reversibly transfers an adenylyl group from ATP to 4'-phosphopantetheine, yielding dephospho-CoA (dPCoA) and pyrophosphate.
  Evidence for the pathway: by sequence model
Step 5 of 5: Dephospho-CoA kinase, gene coaE (Syncc9902_2167), UniProt Q3AVV9, EC 2.7.1.24
  3'-dephospho-CoA + ATP = ADP + CoA + H(+) [RHEA:18245]
  Location: Cytoplasm
  Function: Catalyzes the phosphorylation of the 3'-hydroxyl group of dephosphocoenzyme A to form coenzyme A.
  Evidence for the pathway: by sequence model
